# probable peptidase (PA5440); also called yegQ

Organism: Pseudomonas aeruginosa PAO1
Location: Cytoplasmic
General function: proteolysis
Specific function: peptidase activity